Pathway figure: Synthetic Pathway for Compounds 7a–p and 8a–n
Paper: Synthesis, Antimicrobial, and Anti-inflammatory Activities of Novel 5-(1-Adamantyl)-4-arylideneamino-3-mercapto-1,2,4-triazoles and Related Derivatives. Mohamed A. Al-Omar, et al. Molecules. 2010 Apr;15(4):2526-2550. PMC6257394, SF2
